Organism: Desulforamulus reducens (strain ATCC BAA-1160 / DSM 100696 / MI-1) (Desulfotomaculum reducens)

Sub-pathway: chorismate from D-erythrose 4-phosphate and phosphoenolpyruvate
Step 2 of 7: 3-dehydroquinate synthase, gene aroB (Dred_1021), UniProt A4J3A3, EC 4.2.3.4
  7-phospho-2-dehydro-3-deoxy-D-arabino-heptonate = 3-dehydroquinate + phosphate [RHEA:21968]
  Cofactors: Co(2+), Zn(2+), NAD(+)
  Location: Cytoplasm
  Evidence for the pathway: by sequence model
Step 3 of 7: 3-dehydroquinate dehydratase, gene aroQ (Dred_1050), UniProt A4J3D2, EC 4.2.1.10
  3-dehydroquinate = 3-dehydroshikimate + H2O [RHEA:21096]
  Evidence for the pathway: by sequence model
Step 4 of 7: Shikimate dehydrogenase (NADP(+)), gene aroE (Dred_1018), UniProt A4J3A0, EC 1.1.1.25
  shikimate + NADP(+) = 3-dehydroshikimate + NADPH + H(+) [RHEA:17737]
  Function: Involved in the biosynthesis of the chorismate, which leads to the biosynthesis of aromatic amino acids. Catalyzes the reversible NADPH linked reduction of 3-dehydroshikimate (DHSA) to yield shikimate (SA).
  Evidence for the pathway: by sequence model
Step 6 of 7: 3-phosphoshikimate 1-carboxyvinyltransferase, gene aroA (Dred_1151), UniProt A4J3N2, EC 2.5.1.19
  3-phosphoshikimate + phosphoenolpyruvate => 5-O-(1-carboxyvinyl)-3-phosphoshikimate + phosphate [RHEA:21256]
  Location: Cytoplasm
  Function: Catalyzes the transfer of the enolpyruvyl moiety of phosphoenolpyruvate (PEP) to the 5-hydroxyl of shikimate-3-phosphate (S3P) to produce enolpyruvyl shikimate-3-phosphate and inorganic phosphate.
  Evidence for the pathway: by sequence model
Step 7 of 7: Chorismate synthase, gene aroC (Dred_1019), UniProt A4J3A1, EC 4.2.3.5
  5-O-(1-carboxyvinyl)-3-phosphoshikimate = chorismate + phosphate [RHEA:21020]
  Cofactors: FMNH2
  Evidence for the pathway: by sequence model

Pathway: chorismate biosynthesis (metabolic intermediate biosynthesis) in Desulforamulus reducens (strain ATCC BAA-1160 / DSM 100696 / MI-1) (Desulfotomaculum reducens).
